Organism: Staphylococcus saprophyticus subsp. saprophyticus (strain ATCC 15305 / DSM 20229 / NCIMB 8711 / NCTC 7292 / S-41)

Member: Phosphatidylglycerol--prolipoprotein diacylglyceryl transferase, gene lgt (SSP1956), UniProt Q49VV9, EC 2.5.1.145
  L-cysteinyl-[prolipoprotein] + a 1,2-diacyl-sn-glycero-3-phospho-(1'-sn-glycerol) = an S-1,2-diacyl-sn-glyceryl-L-cysteinyl-[prolipoprotein] + sn-glycerol 1-phosphate + H(+) [RHEA:56712]
  Location: Cell membrane; Multi-pass membrane protein
  Function: Catalyzes the transfer of the diacylglyceryl group from phosphatidylglycerol to the sulfhydryl group of the N-terminal cysteine of a prolipoprotein, the first step in the formation of mature lipoproteins.
  Evidence for the pathway: by sequence model

Pathway: lipoprotein biosynthesis (diacylglyceryl transfer) (protein modification) in Staphylococcus saprophyticus subsp. saprophyticus (strain ATCC 15305 / DSM 20229 / NCIMB 8711 / NCTC 7292 / S-41).
